Organism: Homo sapiens

Regulation collected from pathway and interaction resources:
KAT8+MSL1+MSL2+MSL3 complex inhibits [this gene product] [SIGNOR; PMID 21726816]
SLBP (Histone RNA hairpin-binding protein) activates [this gene product] [SIGNOR; PMID 19155325]
STK4 (Serine/threonine-protein kinase 4) acts on [this gene product] [dbPTM; PMID 12757711]
Phosphorylation at Ser15 by STK4 [dbPTM; PMID 12757711]
Monoubiquitination at Lys35 by MSL3 [SIGNOR; PMID 21726816]; MSL1 [SIGNOR; PMID 21726816]; MSL2 [SIGNOR; PMID 21726816]; KAT8 [SIGNOR; PMID 21726816]

Intercellular roles and location: ecm, intracellular

Target: H2BC12L
Identifier: P57053
Protein name: Histone H2B type F-S